Regulon: HutC regulon
Organism: Comamonas testosteroni KF-1
Source: RegPrecise 3
Regulator type: Transcription factor
Regulation mode: repressor
Size: 8 genes in 4 operons
Method: comparative genomics reconstruction; positions are relative to the first gene's start codon
Biological process: Histidine utilization
Effector: cis-Urocanic acid
Regulator family: GntR/Others
Regulator locus tag: CtesDRAFT_4038, CtesDRAFT_4040
Regulog: HutC - Comamonadaceae

Regulated operons:
- hutH. Site: TTGACTGTATAGACAGGTAT at -24 (score 4.6). Genes: hutH (CtesDRAFT_4039): Histidine ammonia-lyase (EC 4.3.1.3).
- hisX-hisY-hisZ-hutC. Sites: ATGCATGTCTATACAGCTGT at -164 (score 4.5); AAGCCTGTATATACATGTTC at -117 (score 5.1). Genes: hisX (CtesDRAFT_4035): Putative histidine ABC transporter, periplasmic substrate-binding protein; hisY (CtesDRAFT_4036): Putative histidine ABC transporter, permease protein; hisZ (CtesDRAFT_4037): Putative histidine ABC transporter, ATP-binding protein; hutC (CtesDRAFT_4038): Histidine utilization repressor, GntR family.
- COG1457 (CodB)-hutU. Site: AAATTCGTATAGACAACTTT at -85 (score 4.9). Genes: COG1457 (CodB) (CtesDRAFT_4041): Permease, cytosine/purines, uracil, thiamine, allantoin family protein; hutU (CtesDRAFT_4042): Urocanate hydratase (EC 4.2.1.49).
- hutC. Site: AAAGTTGTCTATACGAATTT at -80 (score 4.9). Genes: hutC (CtesDRAFT_4040): Histidine utilization repressor, GntR family.
